Organism: Brucella melitensis biotype 2 (strain ATCC 23457)

Sub-pathway: heme A from heme O
Step 1 of 1: Heme A synthase, gene ctaA (BMEA_A0825), UniProt C0RIC2, EC 1.17.99.9
  Fe(II)-heme o + 2 A + H2O => Fe(II)-heme a + 2 AH2 [RHEA:63388]
  Cofactors: heme b
  Location: Cell membrane; Multi-pass membrane protein
  Evidence for the pathway: by sequence model

Pathway: heme A biosynthesis (porphyrin-containing compound metabolism) in Brucella melitensis biotype 2 (strain ATCC 23457).
